Curated chemical-gene interactions, Comparative Toxicogenomics Database
Organism: Mesocricetus auratus

Interactions in context:
- NAT1 protein results in increased acetylation of the compound (PMID 12618593, 8425184)
- NAT2 gene polymorphism affects the acetylation of the compound (PMID 12618593)
- NAT2 protein results in increased acetylation of the compound (PMID 12618593, 15627487, 16003948)

Compound: 2-aminofluorene (MeSH C012177)
